Organism: Escherichia coli (strain K12)

Sub-pathway: ppGpp from GDP
Step 1 of 1: Bifunctional (p)ppGpp synthase/hydrolase SpoT, gene spoT (b3650), UniProt P0AG24, EC 2.7.6.5, 3.1.7.2
  GTP + ATP = guanosine 3'-diphosphate 5'-triphosphate + AMP [RHEA:22088]
  guanosine 3',5'-bis(diphosphate) + H2O = GDP + diphosphate + H(+) [RHEA:14253]
  Cofactors: Mn(2+)
  Location: Cytoplasm
  Function: In eubacteria ppGpp (guanosine 3'-diphosphate 5'-diphosphate) is a mediator of the stringent response which coordinates a variety of cellular activities in response to changes in nutritional abundance. This enzyme catalyzes both the synthesis and degradation of ppGpp. The second messengers ppGpp and c-di-GMP together control biofilm formation in response to translational stress; ppGpp represses biofilm formation while c-di-GMP induces it. ppGpp activates transcription of CsrA-antagonistic small RNAs CsrB and CsrC, which down-regulate CsrA's action on translation during the stringent response (PubMed:21488981).

Sub-pathway: ppGpp from GTP
Step 1 of 2: GTP pyrophosphokinase, gene relA (b2784), UniProt P0AG20, EC 2.7.6.5
  GTP + ATP = guanosine 3'-diphosphate 5'-triphosphate + AMP [RHEA:22088]
Step 1 of 2: Bifunctional (p)ppGpp synthase/hydrolase SpoT, gene spoT (b3650), UniProt P0AG24, EC 2.7.6.5, 3.1.7.2
  GTP + ATP = guanosine 3'-diphosphate 5'-triphosphate + AMP [RHEA:22088]
  guanosine 3',5'-bis(diphosphate) + H2O = GDP + diphosphate + H(+) [RHEA:14253]
  Cofactors: Mn(2+)
  Location: Cytoplasm
Step 2 of 2: Guanosine-5'-triphosphate,3'-diphosphate pyrophosphatase, gene gppA (b3779), UniProt P25552, EC 3.6.1.40
  guanosine 3'-diphosphate 5'-triphosphate + H2O = guanosine 3',5'-bis(diphosphate) + phosphate + H(+) [RHEA:13073] PMID:6130093, PMID:8394006
  Regulation: Requires Mg(2+) and a monovalent cation, with NH(4) preferred over K(+) (PubMed:6130093). KCl, NaCl and NaF salts inhibit the exopolyphosphatase activity (PubMed:8394006).
  Function: Catalyzes the conversion of pppGpp to ppGpp. Guanosine pentaphosphate (pppGpp) is a cytoplasmic signaling molecule which together with ppGpp controls the 'stringent response', an adaptive process that allows bacteria to respond to amino acid starvation, resulting in the coordinated regulation of numerous cellular activities (PubMed:6130093, PubMed:8394006). In vitro, can hydrolyze pppGp (PubMed:6130093). Also has exopolyphosphatase activity, catalyzing the release of orthophosphate by processive hydrolysis of the phosphoanyhydride bonds of polyphosphate chains (1000 residues) (PubMed:8394006).
  Evidence for the pathway: curator inference (PMID:6130093)

Pathway: ppGpp biosynthesis (purine metabolism) in Escherichia coli (strain K12).
